CASR
Organism: Homo sapiens

Complexes listed under this subunit:
CASR x2 [PDB; PDB:7e6u, PDB:7m3g, PDB:8szf, PDB:7dtt, PDB:7e6t, PDB:7sil, PDB:5k5s, PDB:9c1p]